MRPS6 (mitochondrial ribosomal protein S6)
Signalling relations curated in SPIKE. Organism: Homo sapiens.

Interacts with: LRIF1 (Y2H) [PMID 16169070]; CEP126 (Y2H) [PMID 16169070, 17145710]; RIF1 (Y2H) [PMID 17145710]